# indole-3-glycerol-phosphate lyase
EC 4.1.2.8
Class: Lyases > Carbon-carbon lyases > Aldehyde-lyases
Systematic name: (1S,2R)-1-C-(indol-3-yl)glycerol-3-phosphate D-glyceraldehyde-3-phosphate-lyase (indole-forming)
Also called: tryptophan synthase alpha; TSA; indoleglycerolphosphate aldolase; indole glycerol phosphate hydrolase; indole synthase; indole-3-glycerolphosphate D-glyceraldehyde-3-phosphate-lyase; indole-3-glycerol phosphate lyase; IGL; BX1; (1S,2R)-1-C-(indol-3-yl)glycerol 3-phosphate D-glyceraldehyde-3-phosphate-lyase

[Reaction]
* (1S,2R)-1-C-(indol-3-yl)glycerol 3-phosphate = indole + D-glyceraldehyde 3-phosphate

[Reactions in KEGG]
* Indoleglycerol phosphate <=> Indole + D-Glyceraldehyde 3-phosphate (R02340)

[Substrates]
* (1S,2R)-1-C-(indol-3-yl)glycerol 3-phosphate

[Products]
* indole; D-glyceraldehyde 3-phosphate

[Pathways]
* Benzoxazinoid biosynthesis (map00402)
* Biosynthesis of various plant secondary metabolites (map00999)
* Metabolic pathways (map01100)
* Biosynthesis of secondary metabolites (map01110)

[Comment]
* Forms part of the defence mechanism against insects and microbial pathogens in the grass family, Gramineae, where it catalyses the first committed step in the formation of the cyclic hydroxamic acids 2,4-dihydroxy-2H-1,4-benzoxazin-3(4H)-one (DIBOA) and 2,4-dihydroxy-7-methoxy-2H-1,4-benzoxazin-3(4H)-one (DIMBOA) [1]. This enzyme resembles the alpha-subunit of EC 4.2.1.20, tryptophan synthase [3], for which, (1S,2R)-1-C-(indol-3-yl)glycerol 3-phosphate is also a substrate, but, unlike tryptophan synthase, its activity is independent of the beta-subunit and free indole is released [2].

[Orthologs]
* indole-3-glycerol-phosphate lyase (BX1, IGL, K13222)

[History]
* EC 4.1.2.8 created 1961, deleted 1972, reinstated 2006

[References]
* YANOFSKY C. The enzymatic conversion of anthranilic acid to indole. J Biol Chem 223:171-84 (1956) PMID:13376586
* Frey M et al. Analysis of a chemical plant defense mechanism in grasses. Science 277:696-9 (1997) PMID:9235894
* Frey M et al. An herbivore elicitor activates the gene for indole emission in maize. Proc Natl Acad Sci U S A 97:14801-6 (2000) PMID:11106389
* Melanson D et al. A deletion in an indole synthase gene is responsible for the DIMBOA-deficient phenotype of bxbx maize. Proc Natl Acad Sci U S A 94:13345-50 (1997) PMID:9371848
